MNXR193657: reaction in the MetaNetX namespace

Reaction: dTDP-4-acetamido-4,6-dideoxy-alpha-D-glucose (MNXM1108090) + alpha-D-Man-(1->4)-beta-D-Gal-(1->3)-alpha-D-GlcNAc-PP-Und (MNXM1132725) = beta-D-Qui4NAc-(1->2)-alpha-D-Man-(1->4)-beta-D-Gal-(1->3)-alpha-D-GlcNAc-PP-Und (MNXM1132726) + dTDP (MNXM152) + H(+) (MNXM1)
Mass and charge balanced.
Compounds:
- dTDP-4-acetamido-4,6-dideoxy-alpha-D-glucose (MNXM1108090; chebi:68675), C18H27N3O15P2, charge -2, SMILES CC(=O)N[C@H]1[C@H](O)[C@@H](O)[C@@H](OP(=O)([O-])OP(=O)([O-])OC[C@H]2O[C@@H](N3C=C(C)C(=O)NC3=O)C[C@@H]2O)O[C@@H]1C
- alpha-D-Man-(1->4)-beta-D-Gal-(1->3)-alpha-D-GlcNAc-PP-Und (MNXM1132725; metacycM:CPD-24079), C75H123NO22P2, charge -2, SMILES CC(=O)N[C@H]1[C@@H](OP(=O)([O-])OP(=O)([O-])OC/C=C(/C)CC/C=C(/C)CC/C=C(/C)CC/C=C(/C)CC/C=C(/C)CC/C=C(/C)CC/C=C(/C)CC/C=C(/C)CC/C=C(\C)CC/C=C(\C)CCC=C(C)C)O[C@H](CO)[C@@H](O)[C@@H]1O[C@@H]1O[C@H](CO)[C@H](O[C@H]2O[C@H](CO)[C@@H](O)[C@H](O)[C@@H]2O)[C@H](O)[C@H]1O
- beta-D-Qui4NAc-(1->2)-alpha-D-Man-(1->4)-beta-D-Gal-(1->3)-alpha-D-GlcNAc-PP-Und (MNXM1132726; metacycM:CPD-24080), C83H136N2O26P2, charge -2, SMILES CC(=O)N[C@H]1[C@@H](OP(=O)([O-])OP(=O)([O-])OC/C=C(/C)CC/C=C(/C)CC/C=C(/C)CC/C=C(/C)CC/C=C(/C)CC/C=C(/C)CC/C=C(/C)CC/C=C(/C)CC/C=C(\C)CC/C=C(\C)CCC=C(C)C)O[C@H](CO)[C@@H](O)[C@@H]1O[C@@H]1O[C@H](CO)[C@H](O[C@H]2O[C@H](CO)[C@@H](O)[C@H](O)[C@@H]2O[C@@H]2O[C@H](C)[C@@H](NC(C)=O)[C@H](O)[C@H]2O)[C@H](O)[C@H]1O
- dTDP (MNXM152; chebi:58369), C10H13N2O11P2, charge -3, SMILES CC1=CN([C@H]2C[C@H](O)[C@@H](COP(=O)([O-])OP(=O)([O-])[O-])O2)C(=O)NC1=O
- H(+) (MNXM1; mnx:PROTON), H, charge 1, SMILES [H+]
EC numbers: 2.4.1

The same reaction in each source database:
- MetaCyc RXN-22097: dTDP-N-acetylviosamine + alpha-D-Man-(1->4)-beta-D-Gal-(1->3)-alpha-D-GlcNAc-PP-Und => beta-D-Qui4NAc-(1->2)-alpha-D-Man-(1->4)-beta-D-Gal-(1->3)-alpha-D-GlcNAc-PP-Und + dTDP + H+
